2-(3-trifluoromethylphenyl)histamine
Mus musculus, Comparative Toxicogenomics Database, MeSH C092716

Interactions in context:
- 2-(3-trifluoromethylphenyl)histamine binds to and results in increased activity of HRH1 protein (PMID 10869801)
